A compound

## Properties
* Formula: C16H24N2O
* Exact mass: 260.1889
* Mol weight: 260.37

This compound is Oxymetazoline.
KEGG compound C07363
Also called: Afrin

## Comment
* Same as: D08322

## Cross-references
* CAS: 1491-59-4
* PubChem: 9567
* ChEBI: 7862
* PDB-CCD: J5C[PDBj]
* NIKKAJI: J7.501I
